Type: complex
Organism: Homo sapiens

Targets:
1. [this complex] up-regulates the activity of GSK3B by dephosphorylation at Ser9. PMID 20080667
2. [this complex] up-regulates the activity of MAP3K5 by dephosphorylation at Ser966. PMID 27858941
3. [this complex] down-regulates the activity of AR by dephosphorylation at Ser83. PMID 27858941
4. [this complex] down-regulates the activity of PDPK1 by dephosphorylation. PMID 21075311

Regulator: PP2Ca_R1A_Bd
Identifier: SIGNOR-C133
Members: PPP2R1A, PPP2CA, PPP2R2B